Source: MetaCyc pathway diagram

Processes:
1. diphosphate + chlorophyll a => H+ + phytyl diphosphate + chlorophyllide a
   catalysed by: chlorophyll synthetase
2. NADPH + chlorophyllide a + H+ + O2 => NADP+ + H2O + 71-hydroxychlorophyllide a
   catalysed by: chlorophyllide a oxygenase [thylakoid membrane]
3. H+ + O2 + 71-hydroxychlorophyllide a + NADPH => 71-dihydroxychlorophyllide a + NADP+ + H2O
   catalysed by: chlorophyllide a oxygenase [thylakoid membrane]; chlorphyll b reductase [chloroplast]
4. 71-dihydroxychlorophyllide a => H2O + chlorophyllide b
5. phytyl diphosphate + 2 H+ + chlorophyllide b => chlorophyll b + diphosphate
   catalysed by: chlorophyll synthetase
6. NAD(P)H + chlorophyll b => 71-hydroxychlorophyll a + NAD(P)+
   catalysed by: chlorophyll b reductase; chlorophyll(ide) b reductase [chloroplast thylakoid membrane]; chlorphyll b reductase [chloroplast]
7. 2 a reduced ferredoxin [iron-sulfur] cluster + 71-hydroxychlorophyll a + 2 H+ => chlorophyll a + 2 an oxidized ferredoxin [iron-sulfur] cluster + H2O
   catalysed by: hydroxy-chlorophyll(ide) a reductase; 71-hydroxychlorophyll a reductase [chloroplast]

The pathway described above is: chlorophyll cycle

Identifier: PWY-5068
